Organism: Azotobacter vinelandii (strain DJ / ATCC BAA-1303)

Sub-pathway: 5-phospho-alpha-D-ribose 1-diphosphate from D-ribose 5-phosphate (route II)
Step 3 of 3: Ribose 1,5-bisphosphate phosphokinase PhnN, gene phnN (Avin_07830), UniProt C1DLT0, EC 2.7.4.23
  alpha-D-ribose 1,5-bisphosphate + ATP = 5-phospho-alpha-D-ribose 1-diphosphate + ADP [RHEA:20109]
  Evidence for the pathway: by sequence model

Pathway: 5-phospho-alpha-D-ribose 1-diphosphate biosynthesis (metabolic intermediate biosynthesis) in Azotobacter vinelandii (strain DJ / ATCC BAA-1303).
